Organism: Frankia alni (strain DSM 45986 / CECT 9034 / ACN14a)

Sub-pathway: protein N(6)-(lipoyl)lysine from octanoyl-[acyl-carrier-protein]
Step 2 of 2: Lipoyl synthase, gene lipA (FRAAL5157), UniProt Q0RFE8, EC 2.8.1.8
  [[Fe-S] cluster scaffold protein carrying a second [4Fe-4S](2+) cluster] + N(6)-octanoyl-L-lysyl-[protein] + 2 oxidized [2Fe-2S]-[ferredoxin] + 2 S-adenosyl-L-methionine + 4 H(+) = [[Fe-S] cluster scaffold protein] + N(6)-[(R)-dihydrolipoyl]-L-lysyl-[protein] + 4 Fe(3+) + 2 hydrogen sulfide + 2 5'-deoxyadenosine + 2 L-methionine + 2 reduced [2Fe-2S]-[ferredoxin] [RHEA:16585]
  Cofactors: [4Fe-4S] cluster
  Location: Cytoplasm
  Function: Catalyzes the radical-mediated insertion of two sulfur atoms into the C-6 and C-8 positions of the octanoyl moiety bound to the lipoyl domains of lipoate-dependent enzymes, thereby converting the octanoylated domains into lipoylated derivatives.
  Evidence for the pathway: by sequence model

Pathway: protein lipoylation via endogenous pathway (protein modification) in Frankia alni (strain DSM 45986 / CECT 9034 / ACN14a).
